Schematic model of the HOG pathway proteins that are involved in the HKR1 subbranch (shown in lavender)
Scaffold Protein Ahk1, Which Associates with Hkr1, Sho1, Ste11, and Pbs2, Inhibits Cross Talk Signaling from the Hkr1 Osmosensor to the Kss1 Mitogen-Activated Protein Kinase. Akiko Nishimura, et al. Mol Cell Biol. 2016 Apr 1;36(7):1109-1123. PMC4800789, F1

A schematic model of the HOG pathway proteins that are involved in the HKR1 subbranch (shown in lavender). Proteins that are specific to the SLN1 branch are colored blue, and those that are involved in the MSB2 subbranch are colored green. The proteins separated by a slash are functionally redundant. Not all of the known components are shown. The yellow horizontal bar represents the plasma membrane (PM). Arrows indicate activation, whereas the inverted T-shaped bars represent inhibition.

Text mining of the figure suggests these Homo sapiens genes: CDC42, ZNF875, MAPKAP1, ACTA1, ACTA2, ACTB, ACTC1, ACTG1, ACTG2, BUB1B, ITPR1, STK24, MAPK1, MAPK3, MAPK11, MAPK12, MAPK13, MAPK14, MAPK8, MAPK9, MAPK10
